5-methoxy-6-methylbenzimidazole ribotide phosphate (cpd31405) in ModelSEED biochemistry

formula C14H17N2O8P, charge -2, mass 372.271; SMILES COc1cc2ncn([C@H]3O[C@H](COP(=O)([O-])[O-])[C@@H](O)[C@H]3O)c2cc1C; InChIKey HBLUKSDNXBXTNX-SYQHCUMBSA-L

Synonyms: N1-(5'-phospho-alpha-D-ribosyl)-5-methoxy-6-methylbenzimidazole; [(2R,3S,4R,5S)-3,4-dihydroxy-5-(5-methoxy-6-methyl-1,3-benzodiazol-1-yl)oxolan-2-yl]methyl phosphate

MetaCyc CPD-20832

Formed in:
- Nicotinate ribonucleotide + 5-methoxy-6-methylbenzimidazole <=> H+ + Niacin + 5-methoxy-6-methylbenzimidazole ribotide phosphate (rxn42384)
Consumed in:
- Adenosylcobinamide-GDP + 5-methoxy-6-methylbenzimidazole ribotide phosphate <=> 2 H+ + GMP + 5-methoxy-6-methylbenzimidazolyl cobamide 5'-phosphate (rxn42470, EC 2.7.8.26)